MNXR96210: Transport of beta alanine into the intestinal cells by beta transport system

Reaction: beta-alanine (MNXM144) [side 1] + 2 Na(+) (MNXM27) [side 1] + chloride (MNXM735978) [side 1] = beta-alanine (MNXM144) [side 2] + 2 Na(+) (MNXM27) [side 2] + chloride (MNXM735978) [side 2]
Mass and charge balanced. Transport between compartments.
Compounds:
- beta-alanine (MNXM144; chebi:57966), C3H7NO2, charge 0, SMILES [NH3+]CCC(=O)[O-]
- Na(+) (MNXM27; chebi:29101), Na, charge 1, SMILES [Na+]
- chloride (MNXM735978; chebi:17996), Cl, charge -1, SMILES [Cl-]

The same reaction in each source database:
- BiGG BALABETAtc (Transport of beta alanine into the intestinal cells by beta transport system): Beta-Alanine [cytosol] + Chloride [cytosol] + 2 Sodium [cytosol] = Beta-Alanine [extracellular] + Chloride [extracellular] + 2 Sodium [extracellular]
- Rhea 71247: beta-alanine(out) + chloride(out) + 2 Na(+)(out) = beta-alanine(in) + chloride(in) + 2 Na(+)(in)
- VMH BALABETAtc: 2 Sodium [extracellular] + beta-alanine [extracellular] + Chloride [extracellular] => 2 Sodium [cytosol] + beta-alanine [cytosol] + Chloride [cytosol]
